EC 2.8.2.30: [heparan sulfate]-glucosamine 3-sulfotransferase 3 (BRENDA) (part 1 of 2)
MetaCyc pathways: heparan sulfate biosynthesis

Shworak, N.W.; Liu, J.; Petros, L.M.; Zhang, L.; Kobayashi, M.; Copeland, N.G.; Jenkins, N.A.; Rosenberg, R.D. Multiple isoforms of heparan sulfate D-glucosaminyl 3-O-sulfotransferase (1999), J. Biol. Chem., 274, 5170-5184.
Organisms: Homo sapiens
Protein: multiple isoforms
Natural substrates and products: 3'-phosphoadenylyl sulfate + [heparan sulfate]-glucosamine -> adenosine 3',5'-diphosphate + [heparan sulfate]-glucosamine 3-sulfate

Liu, J.; Shworak, N.W.; Sinay, P.; Schwartz, J.J.; Zhang, L.; Fritze, L.M.S.; Rosenberg, R.D. Expression of heparan sulfate D-glucosaminyl 3-O-sulfotransferase isoforms reveals novel substrate specificities (1999), J. Biol. Chem., 274, 5185-5192.
Organisms: Homo sapiens, Mus musculus
Natural substrates and products: 3'-phosphoadenylyl sulfate + [heparan sulfate]-glucosamine -> adenosine 3',5'-diphosphate + [heparan sulfate]-glucosamine 3-sulfate [Mus musculus]; 3'-phosphoadenylyl sulfate + [heparan sulfate]-glucosamine -> adenosine 3',5'-diphosphate + [heparan sulfate]-glucosamine 3-sulfate (isoforms 3A and 3B, isoform 3A transfers the sulfate group to IdoA2S-GlcNS, 3-O-sulfonation of glucosamine depends on the saccharide structure around the modified glucosamine residue) [Homo sapiens]
Cloning: expression in COS-7 cells [Homo sapiens]

Liu, J.; Shriver, Z.; Blaiklock, P.; Yoshida, K.; Sasisekharan, R.; Rosenberg, R.D. Heparan sulfate D-glucosaminyl 3-O-sulfotransferase-3A sulfates N-unsubstituted glucosamine residues (1999), J. Biol. Chem., 274, 38155-38162.
Organisms: Homo sapiens
Natural substrates and products: 3'-phosphoadenylyl sulfate + [heparan sulfate]-glucosamine -> adenosine 3',5'-diphosphate + [heparan sulfate]-glucosamine 3-sulfate (isoform 3A modifies two novel tetrasaccharides of 3-O-sulfated heparan sulfate: deltaUA2S-GlcNS-IdoUA2S-S-GlcNH23S and deltaUA2S-GlcNS-IdoUA2S-3S-GlcNH23S6S)
Substrates and products: 3'-phosphoadenylyl sulfate + chondroitin sulfate A -> adenosine 3',5'-diphosphate + ? (isoform 3A, low activity); 3'-phosphoadenylyl sulfate + keratan sulfate -> adenosine 3',5'-diphosphate + ? (isoform 3A, low activity)
Subunits: x * 39000, SDS-PAGE
Molecular weight: 39000 Da (x * 39000, SDS-PAGE)
Cloning: expression in Sf9 cells
Purification: to homogeneity, recombinant isoform 3A

Shukla, D.; Liu, J.; Blaiklock, P.; Shworak, N.W.; Bai, X.; Esko, J.D.; Cohen, G.H.; Eisenberg, R.J.; Rosenberg, R.D.; Spear, P.G. A novel role for the 3-O-sulfated heparan sulfate in Herpes simplex virus 1 entry (1999), Cell, 99, 13-22.
Organisms: Homo sapiens, Mus musculus
Protein: Hs3st3b1 (Q9QZS6) [Mus musculus]
Natural substrates and products: 3'-phosphoadenylyl sulfate + [heparan sulfate]-glucosamine -> adenosine 3',5'-diphosphate + [heparan sulfate]-glucosamine 3-sulfate (3-O-sulfonation of heparan sulfate by isoenzyme 3A and 3B generates binding sites for the HSV-1 glycoprotein gD and initiation of virus entry) [Homo sapiens, Mus musculus]
Cloning: expression in CHO cells [Homo sapiens, Mus musculus]

Cadwallader, A.B.; Yost, H.J. Combinatorial expression patterns of heparan sulfate sulfotransferases in zebrafish: I. The 3-O-sulfotransferase family (2006), Dev. Dyn., 235, 3423-3431.
Organisms: Danio rerio
Natural substrates and products: 3'-phosphoadenylyl sulfate + [heparan sulfate]-glucosamine -> adenosine 3',5'-bisphosphate + [heparan sulfate]-glucosamine 3-sulfate; heparan sulfate chains contain sulfated domains termed the HS fine structure, which gives HS specific binding affinities for extracellular ligands, heparan sulfate 3-O-sulfotransferases catalyze the transfer of sulfate groups to the 3-O position of glucosamine residues of heparan sulfate, a rare, but essential heparan sulfate chain modification required for HS fine structure
Source tissue: embryo (at different developmental stages, expression pattern, overview); developmental expression analysis of the 3-OST gene family, mRNA expression patterns in several tissues/organs throughout early zebrafish development, including early cleavage stages, somites, brain, internal body organ primordial, and pectoral fin development, overview
Cloning: DNA and amino acid sequence determination and analysis and developmental expression analysis of the 3-OST gene family, sequence comparisons, phylogentic analysis, overview
Names used: 3-OST-3; HS 3-O-sulfotransferase 3; the enzyme belongs to the 3-OST gene family with two distinct 3-OST family subgroups

Vanpouille, C.; Deligny, A.; Delehedde, M.; Denys, A.; Melchior, A.; Lienard, X.; Lyon, M.; Mazurier, J.; Fernig, D.G.; Allain, F. The heparin/heparan sulfate sequence that interacts with cyclophilin B contains a 3-O-sulfated N-unsubstituted glucosamine residue (2007), J. Biol. Chem., 282, 24416-24429.
Organisms: Homo sapiens
Natural substrates and products: 3'-phosphoadenylyl sulfate + [heparan sulfate]-glucosamine -> adenosine 3',5'-bisphosphate + [heparan sulfate]-glucosamine 3-sulfate (3-O-sulfation of GlcNH2-containing heparan sulfate by 3-OST-3 provides binding sites for glycoprotein gD of Herpes simplex virus type I and is involved in involved in cyclosporine B, CyPB, binding and viral infection, analysis of heparin sulfate structures involve, overview)
Substrates and products: 3'-phosphoadenylyl sulfate + [heparan sulfate]-glucosamine -> adenosine 3',5'-bisphosphate + [heparan sulfate]-glucosamine 3-sulfate (C5 epimerization of some GlcUA into L-iduronic acid, IdoUA, 2-O-sulfation of IdoUA, and 6-O-sulfation of GlcN units)
KM: cyclosporine B heparin binding kinetics, overview
Specific activity: p44/42 MAPK activation, semi-quantitative expression analysis by RT-PCR, determination of unmodified heparin and cell surface binding, overview
Localisation: Golgi apparatus
Source tissue: JURKAT cell (clone E6-1,expresssion of 3-OST-3B isoform); T-lymphocyte (of peripheral blood, expresssion of 3-OST-3B isoform); THP-1 cell (promonocytic leukemia cells)
Variants: a synthetic siRNA duplex, si3-OST-3, corresponding to 3-OST-3 mRNA sequences is used to inhibit the expression of mRNAs encoding 3-OST-3 isoforms, downregulation of the expression of 3-OST-3 by RNA interference potently reduced CyPB binding and consequent activation of p44/42 mitogen-activated protein kinases, overview
Names used: 3-O-sulfotransferase-3; 3-OST-3

Tiwari, V.; Clement, C.; Xu, D.; Valyi-Nagy, T.; Yue, B.Y.; Liu, J.; Shukla, D. Role for 3-O-sulfated heparan sulfate as the receptor for herpes simplex virus type 1 entry into primary human corneal fibroblasts (2006), J. Virol., 80, 8970-8980.
Organisms: Homo sapiens
Natural substrates and products: 3'-phosphoadenylyl sulfate + [heparan sulfate]-glucosamine -> adenosine 3',5'-bisphosphate + [heparan sulfate]-glucosamine 3-sulfate (modification of the heparan sulfate of glycoprotein D gD receptors required for entry of Herpes simplex virus simplex 1, 3-OST-3 and the herpesvirus entry mediator are involved, but not nectin-1 or nectin-2, in primary croneal fibroblasts, a natural target cell type, while HeLa cells use nectin-1 as the entry receptor, overview, 3-OS HS is required for HSV-1 glycoprotein-induced cell-to-cell fusion of cultured corneal fibroblasts); HSV-1 glycoprotein-induced cell-to-cell fusion is inhibited by either prior treatment of cells with heparinases or by heparan sulfate preparations enriched in 3-OS HS, expression of HSV-1 gD in cultured corneal fibroblasts renders resistance to HSV-1 entry, overview
Substrates and products: 3'-phosphoadenylyl sulfate + [heparan sulfate]-glucosamine -> adenosine 3',5'-bisphosphate + [heparan sulfate]-glucosamine 3-sulfate (product: 3-OST-3 forms IdoUA2S-AnMan3S and IdoUA2S-AnMan3S6S disaccharides-containing products, product analysis, overview)
Source tissue: corneal fibroblast cell line (3-OST-3 expression analysis); fibroblast (primary corneal, 3-OST-3 expression analysis)
Names used: 3-O-sulfotransferase 3; 3-OST-3

O'Donnell, C.D.; Tiwari, V.; Oh, M.; Shukla, D. A role for heparan sulfate 3-O-sulfotransferase isoform 2 in herpes simplex virus type 1 entry and spread (2006), Virology, 346, 452-459.
Organisms: Homo sapiens
Natural substrates and products: 3'-phosphoadenylyl sulfate + [heparan sulfate]-glucosamine -> adenosine 3',5'-bisphosphate + [heparan sulfate]-glucosamine 3-sulfate (3-OST-3 is involved in 3-OST-2-mediated HSV-1 entry into cells by catalyzing the preceeding step of 3-O-sulfated heparin sulfate modification of receptors)
Substrates and products: 3'-phosphoadenylyl sulfate + [heparan sulfate]-glucosamine -> adenosine 3',5'-bisphosphate + [heparan sulfate]-glucosamine 3-sulfate
Variants: expression of 3-OST-3 leads to cell-to-cll fusion activity in CHO-K1 cells via gD receptors modified with 3-OS HS generated by 3-OST-3, overview
Cloning: 3-OST-3, transient expression in CHO-K1 cells
Names used: 3-O-sulfotransferase-3; 3-OST-3; heparan sulfate 3-O-sulfotransferase 3; HS 3-OST-3

Copeland, R.; Balasubramaniam, A.; Tiwari, V.; Zhang, F.; Bridges, A.; Linhardt, R.J.; Shukla, D.; Liu, J. Using a 3-O-sulfated heparin octasaccharide to inhibit the entry of herpes simplex virus type 1 (2008), Biochemistry, 47, 5774-5783.
Organisms: Human alphaherpesvirus 1, Human alphaherpesvirus 1 HSV-1
Protein: HSV-1 [Human alphaherpesvirus 1, Human alphaherpesvirus 1 HSV-1]
Natural substrates and products: heparan sulfate is a highly sulfated polysaccharide and is present in large quantities on the cell surface and in the extracellular matrix. Herpes simplex virus type 1 utilizes a specialized cell surface HS, known as 3-O-sulfated HS, as an entry receptor to establish infection. 3-O-sulfated octasaccharide has strong activity in blocking HSV-1 infection, stronger than that of the 3-OH octasaccharide, overview [Human alphaherpesvirus 1, Human alphaherpesvirus 1 HSV-1]
Substrates and products: heparin 3-hydroxy octasaccharide + 3'-phosphoadenylyl sulfate -> 3-O-sulfated heparin octasaccharide + adenosine 3',5'-bisphosphate (i.e. 3-OH octasaccharide, from partially depolymerized heparin, substrate preparation: upscaling by by coupling 3-OST-3 modification with a PAPS regeneration system, overview. Determination of the site of 3-O-sulfation in the octasaccharide at the G6 residue; product: i.e. DELTAUA2S-GlcNS6S-IdoUA2S-GlcNS6S-IdoUA2S-GlcNS3S6S-IdoUA2SGlcNS6S, where DELTAUA is 4-deoxy-alpha-L-threo-hex-4-enopyranosyluronic acid, GlcN is D-glucosamine, and IdoUA is L-iduronic acid) [Human alphaherpesvirus 1, Human alphaherpesvirus 1 HSV-1]
Source tissue: infection of human HeLa and cornea fibroblast cells [Human alphaherpesvirus 1]
pH optimum: 7 (assay at) [Human alphaherpesvirus 1]
Temperature optimum: 22 °C (assay at room temperature) [Human alphaherpesvirus 1]
Cloning: expression of N-terminally His6-tagged 3-OST-3 catalytic domain, comprising residues Gly139-Gly406, in Escherichia coli [Human alphaherpesvirus 1]
Purification: recombinant N-terminally His6-tagged 3-OST-3 catalytic domain, comprising residues Gly139-Gly406, from Escherichia coli [Human alphaherpesvirus 1]
Application: drug development (introduction of a single sulfate group into the heparin octasaccharide is sufficient for effective blocking of HSV-1 infection) [Human alphaherpesvirus 1]
Names used: 3-OST-3 [Human alphaherpesvirus 1]; HS 3-O-sulfotransferase isoform 3 [Human alphaherpesvirus 1]

Wille, I.; Rek, A.; Krenn, E.; Kungl, A.J. Biophysical investigation of human heparan sulfate D-glucosaminyl 3-O-sulfotransferase-3A: a mutual effect of enzyme oligomerisation and glycosaminoglycan ligand binding (2007), Biochim. Biophys. Acta, 1774, 1470-1476.
Organisms: Homo sapiens
Natural substrates and products: heparan sulfate + 3'-phosphoadenylyl sulfate -> 3-O-sulfated heparan sulfate + adenosine 3',5'-bisphosphate (i.e. PAPS)
Substrates and products: 3'-phosphoadenylyl sulfate + chondroitin sulfate -> ? (chondroitin sulfate exhibits similar high affinity binding to 3-OST-3A compared to heparan sulfate); 3'-phosphoadenylyl sulfate + heparin -> ? (heparin exhibits similar high affinity binding to 3-OST-3A compared to heparan sulfate); 3'-phosphoadenylyl sulfate + [heparan sulfate]-glucosamine -> adenosine 3',5'-bisphosphate + [heparan sulfate]-glucosamine 3-sulfate (3-OST-3A generates a unique heparan sulfate sequence that is predicted to specifically bind envelope glycoprotein D of Herpes Simplex virus type 1, but not antithrombin III); binding to different glycosaminoglycans, overview
Variants: construction of a truncated version of 3-OST-3A starting at amino acid position G148, thereby lacking the cytoplasmic, transmembrane and SPLAG domain
Subunits: x * 33743, His6-tagged truncated mutant, amino acid sequence calculation, x * 33000, recombinant His6-tagged truncated mutant, SDS-PAGE; analysis of the overall structural integrity of recombinant 3-OST-3A by steady-state fluorescence spectroscopy, secondary structure with a content of 38.7% alpha-helix and 13.3% beta-sheet, overview
Molecular weight: 33000 Da (x * 33743, His6-tagged truncated mutant, amino acid sequence calculation, x * 33000, recombinant His6-tagged truncated mutant, SDS-PAGE); 33743 Da (x * 33743, His6-tagged truncated mutant, amino acid sequence calculation, x * 33000, recombinant His6-tagged truncated mutant, SDS-PAGE)
Thermal stability: thermal unfolding kinetics of the purified recombinant His6-tagged truncated mutant protein, overview
Cloning: expressed in Escherichia coli strain BL21(DE3)pLysS; expression of the N-terminally His6-tagged truncated mutant isozyme 3-OST-3A lacking the cytoplasmic, transmembrane and SPLAG domain
Purification: Co2+ affinity chromatography and heparin-agarose column chromatography; recombinant N-terminally His6-tagged truncated mutant isozyme 3-OST-3A lacking the cytoplasmic, transmembrane and SPLAG domain from Escherichia coli by cobalt and heparin affinity chromatography, followed by dialysis, to over 95% puritiy
Renaturation: addition of 6 M guanidinium-HCl results in a red shift of the emission maximum by 12 nm indicating that the enzyme is properly folded after purification
Names used: 3-O-sulfotransferase-3A; 3-OST-3A; heparan sulfate D-glucosaminyl 3-O-sulfotransferase-3A; heparan sulfate D-glucosaminyl 3-O-sulfotransferase-3A (the enzyme generates a binding site for the envelope glycoprotein D of herpes simplex virus 1)

Bui, C.; Ouzzine, M.; Talhaoui, I.; Sharp, S.; Prydz, K.; Coughtrie, M.W.; Fournel-Gigleux, S. Epigenetics: methylation-associated repression of heparan sulfate 3-O-sulfotransferase gene expression contributes to the invasive phenotype of H-EMC-SS chondrosarcoma cells (2010), FASEB J., 24, 436-450.
Organisms: Homo sapiens
Activators (+): 5-aza-2'-deoxycytidine (exposure of chondrosarcoma cells to the DNA-methyltransferase inhibitor 5-Aza-dc up-regulates expression of 3-OST3A mRNA)
Expression: up-regulated (exposure of chondrosarcoma cells to 5-aza-2'-deoxycytidine up-regulates expression of 3-OST3A mRNA)
Source tissue: chondrosarcoma cell (H-EMC-SS chondrosarcoma cell)
Cloning: 3-OST3A cDNA is inserted into the expression vector pCDNA3.1 for transfection of HEMC cells
Application: medicine (the results provide evidence for specific epigenetic regulation of 3-OST genes resulting in altered heparan sulfate proteoglycans and point to a defect of heparan sulfate-3-O-sulfation as a factor in cancer progression)
Names used: 3-OST3; heparan sulfate 3-O-sulfotransferase 3

Song, K.; Li, Q.; Jiang, Z.Z.; Guo, C.W.; Li, P. Heparan sulfate D-glucosaminyl 3-O-sulfotransferase-3B1, a novel epithelial-mesenchymal transition inducer in pancreatic cancer (2011), Cancer Biol. Ther., 12, 388-398.
Organisms: Homo sapiens
Function: physiological function (the enzyme is a epithelial-mesenchymal transition inducer in pancreatic cancer. Overexpression of isoform 3-OST-3B1 upregulates Snail expression and triggers its nuclear translocation. The enzyme promotes in vivo angiogenic response)
Expression: up-regulated (following treatment with 5-aza-2'-deoxycytidine at 24 h and both 5-aza-2'-deoxycytidine in combination with trichostatin-A at 48 h, isoform 3-OST-3B1 gene expression is activated in the pancreatic cancer cell line PANC-1)
Source tissue: AsPC-1 cell; BxPC-3 cell; PANC-1 cell
Names used: 3-OST-3B1; heparan sulfate D-glucosaminyl 3-O-sulfotransferase-3B1

Liu, J.; Moon, A.; Sheng, J.; Pedersen, L. Understanding the substrate specificity of the heparan sulfate sulfotransferases by an integrated biosynthetic and crystallographic approach (2012), Curr. Opin. Struct. Biol., 22, 550-557.
Organisms: Homo sapiens
Substrates and products: isoform 3OST-3 prefers to sulfate a GlcNS(+/-)6S with an 2-O-sulfo-L-iduronic acid on the nonreducing end
Metals and ions: Na+ (the enzyme contains sodium)
Names used: 3OST3A1 (isoform); heparan sulfate sulfotransferase

Nguyen, T.K.; Arungundram, S.; Tran, V.M.; Raman, K.; Al-Mafraji, K.; Venot, A.; Boons, G.J.; Kuberan, B. A synthetic heparan sulfate oligosaccharide library reveals the novel enzymatic action of D-glucosaminyl 3-O-sulfotransferase-3a (2012), Mol. Biosyst., 8, 609-614.
Organisms: Homo sapiens
Substrates and products: 3'-phosphoadenylyl sulfate + GlcA-beta-(1->4)-GlcNS6S-beta-(1->4)-IdoA-beta-(1->4)-GlcNS6S-alpha-(CH2)5NH2 -> adenosine 3',5'-bisphosphate + GlcA-beta-(1->4)-GlcNS3S6S-beta-(1->4)-IdoA-beta-(1->4)-GlcNS6S-alpha-(CH2)5NH2; 3'-phosphoadenylyl sulfate + GlcA-beta-(1->4)-GlcNS6S-beta-(1->4)-IdoA-beta-(1->4)-GlcNS6S-beta-(1->4)-GlcA-beta-(1->4)-GlcNS6S-alpha-(CH2)5NH2 -> adenosine 3',5'-bisphosphate + GlcA-beta-(1->4)-GlcNS3S6S-beta-(1->4)-IdoA-beta-(1->4)-GlcNS3S6S-beta-(1->4)-GlcA-beta-(1->4)-GlcNS6S-alpha-(CH2)5NH2; 3'-phosphoadenylyl sulfate + IdoA-beta-(1->4)-GlcNS6S-beta-(1->4)-IdoA-beta-(1->4)-GlcNS6S-alpha-(CH2)5NH2 -> adenosine 3',5'-bisphosphate + IdoA-beta-(1->4)-GlcNS3S6S-beta-(1->4)-IdoA-beta-(1->4)-GlcNS6S-alpha-(CH2)5NH2; GlcA-beta-(1->4)-GlcNS6S-beta-(1->4)-GlcA-beta-(1->4)-GlcNS6S-alpha-(CH2)5NH2 and GlcA-beta-(1->4)-GlcNS6S-beta-(1->4)-IdoA2S-beta-(1->4)-GlcNS6S-alpha-(CH2)5NH2 are no substrates for isoform 3-OST-3a; isoform 3-OST3a preferentially sulfates the GlcNS6S residue when an iduronic acid residue is located to its reducing side, while 2-O-sulfation of this iduronic acid inhibits the action of isoform 3-OST3a on the target residue
Cloning: expressed in Sf9 insect cells
Purification: Toyopearl AF-heparin 650M column chromatography
Names used: 3-OST-3A; D-glucosaminyl 3-O-sulfotransferase-3a

Choudhary, S.; Burnham, L.; Thompson, J.M.; Shukla, D.; Tiwari, V. Role of filopodia in HSV-1 Entry into zebrafish 3-O-sulfotransferase-3-expressing Cells (2013), Open Virol. J., 7, 41-48.
Organisms: Danio rerio
Natural substrates and products: 3'-phosphoadenylyl sulfate + [heparan sulfate]-glucosamine -> adenosine 3',5'-bisphosphate + [heparan sulfate]-glucosamine 3-sulfate
Function: physiological function (CHO-K1 cells expressing 3-OST-3 isoform induce membrane protrusions during herpes simplex virus type-1 entry. Enzyme expression is associated with enhanced filopodia induction); physiological function (heparan sulfate proteoglycans modified by zebrafish encoded glucosaminyl 3-O sulfotransferase-3 generate a receptor for herpes simplex virus type-1 entry and spread)
Cloning: expressed in CHO-K1 cells
Names used: 3-O-sulfotransferase-3; 3-OST-3; glucosaminyl 3-O-sulfotransferase-3

Moon, A.F.; Xu, Y.; Woody, S.M.; Krahn, J.M.; Linhardt, R.J.; Liu, J.; Pedersen, L.C. Dissecting the substrate recognition of 3-O-sulfotransferase for the biosynthesis of anticoagulant heparin (2012), Proc. Natl. Acad. Sci. USA, 109, 5265-5270.
Organisms: Mus musculus
Natural substrates and products: 3'-phosphoadenylyl sulfate + [heparan sulfate]-glucosamine -> adenosine 3',5'-bisphosphate + [heparan sulfate]-glucosamine 3-sulfate
Variants: K259A (the mutant shows 13.1% activity compared to the wild type enzyme); T256A (the mutant shows 101.5% activity compared to the wild type enzyme); T256E (the mutant shows 13.1% activity compared to the wild type enzyme); T256V (the mutant shows 59.4% activity compared to the wild type enzyme); W283A (the mutant shows 7.6% activity compared to the wild type enzyme)
Names used: 3-OST-3; heparan sulfate 3-O-sulfotransferase 3

Zhang, Z.; Liu, X.; Chen, J.; Su, H.; Luo, Q.; Ye, J.; Tang, N.; Zhang, W.; Chen, W.; Ko, B.C.; Huang, A. Heparin sulphate D-glucosaminyl 3-O-sulfotransferase 3B1 plays a role in HBV replication (2010), Virology, 406, 280-285.
Organisms: Homo sapiens
Function: physiological function (the enzyme shows a potent inhibitory effect on hepatitis B virus replication and protein expression)
Expression: down-regulated (the enzyme is down-regulated 10fold in the hepatocytes of chronic hepatitis B virus infection model)
Source tissue: HeLa cell; Hep-G2 cell; hepatocyte; HepG2.2.15 cell; Huh-7 cell; HUVEC cell
Names used: 3-OST3-B; heparin sulphate D-glucosaminyl 3-O-sulfotransferase 3B1; HS3ST3B1

Hubbard, S.; Darmani, N.A.; Thrush, G.R.; Dey, D.; Burnham, L.; Thompson, J.M.; Jones, K.; Tiwari, V. Zebrafish-encoded 3-O-sulfotransferase-3 isoform mediates herpes simplex virus type 1 entry and spread (2010), Zebrafish, 7, 181-187.
Organisms: Danio rerio
Function: malfunction (knocking down enzyme receptor in fibroblasts cells significantly reduces HSV-1 entry and glycoprotein D binding to cells); physiological function (3-O-sulfotransferase-3 isoform mediates Herpes simplex virus type 1 entry and spread)
Cloning: expressed in CHO-K1 cells
Names used: 3-O-sulfotransferase-3; 3-OST-3

Zhao, S.; Deng, C.; Wang, Z.; Teng, L.; Chen, J. Heparan sulfate 6-O-sulfotransferase 3 is involved in bone marrow mesenchymal stromal cell osteogenic differentiation? (2015), Biochemistry, 80, 379-389.
Organisms: Rattus norvegicus
Natural substrates and products: 3'-phosphoadenylyl sulfate + [heparan sulfate]-glucosamine -> adenosine 3',5'-bisphosphate + [heparan sulfate]-glucosamine 3-sulfate
Function: physiological function (the enzyme is involved in bone marrow mesenchymal stromal cell differentiation)
Expression: up-regulated (mRNA and protein levels are upregulated in calcified cell spheroids of bone marrow mesenchymal stromal cells)
Source tissue: bone marrow; mesenchymal stromal cell (from bone marrow)
Names used: heparan sulfate 6-O-sulfotransferase 3; HS6ST3

Zhang, L.; Song, K.; Zhou, L.; Xie, Z.; Zhou, P.; Zhao, Y.; Han, Y.; Xu, X.; Li, P. Heparan sulfate D-glucosaminyl 3-O-sulfotransferase-3B1 (HS3ST3B1) promotes angiogenesis and proliferation by induction of VEGF in acute myeloid leukemia cells (2015), J. Cell. Biochem., 116, 1101-1112.
Organisms: Homo sapiens
Protein: HS3ST3B1 (Q9Y662)
Natural substrates and products: 3'-phosphoadenylyl sulfate + [heparan sulfate]-glucosamine -> adenosine 3',5'-bisphosphate + [heparan sulfate]-glucosamine 3-sulfate
Function: physiological function (isoform HS3ST3B1 positively contributes to acute myeloid leukemia progression. The enzyme increases vascular endothelial growth factor expression and release by leukemia cells and promotes the activation of the Notch-1-Jagged-1, PI3K-AKT and ERK pathways)
Source tissue: acute myeloid leukemia cell; U-937 cell
Names used: heparan sulfate D-glucosamine 3-O-sulfotransferase 3B1; HS3ST3B1

Sikora, A.S.; Delos, M.; Martinez, P.; Carpentier, M.; Allain, F.; Denys, A. Regulation of the expression of heparan sulfate 3-O-sulfotransferase 3B (HS3ST3B) by inflammatory stimuli in human monocytes (2016), J. Cell. Biochem., 117, 1529-1542.
Organisms: Homo sapiens
Natural substrates and products: 3'-phosphoadenylyl sulfate + [heparan sulfate]-glucosamine -> adenosine 3',5'-bisphosphate + [heparan sulfate]-glucosamine 3-sulfate
Expression: up-regulated (the expression of isoform HS3ST3B is markedly up-regulated in human primary monocytes and the related cell line THP-1 after exposure to toll-like receptor agonists. tumor necrosis factor-alpha is also efficient, to a lesser extent, to increase isoform HS3ST3B expression, while interleukin-6, interleukin-4, and interferon-gamma are poor inducers. Lipopolysaccharide induces a rapid and strong transcription of the HS3ST3B1 gene)
Source tissue: monocyte; THP-1 cell
Names used: heparan sulfate 3-O-sulfotransferase 3B; HS3ST3B

Yakoub, A.M.; Rawal, N.; Maus, E.; Baldwin, J.; Shukla, D.; Tiwari, V. Comprehensive analysis of herpes simplex virus 1 (HSV-1) entry mediated by zebrafish 3-O-sulfotransferase isoforms: implications for the development of a zebrafish model of HSV-1 infection (2014), J. Virol., 88, 12915-12922.
Organisms: Danio rerio
Natural substrates and products: 3'-phosphoadenylyl sulfate + [heparan sulfate]-glucosamine -> adenosine 3',5'-bisphosphate + [heparan sulfate]-glucosamine 3-sulfate
Function: physiological function (isoform 3-OST-3 mediates herpes simplex virus-1 entry and spread)
Source tissue: embryo
Names used: 3-OST-3; heparan sulfate 3-O-sulfotransferase

Thacker, B.E.; Xu, D.; Lawrence, R.; Esko, J.D. Heparan sulfate 3-O-sulfation: a rare modification in search of a function (2014), Matrix Biol., 35, 60-72.
Organisms: Homo sapiens
Protein: HS3ST3A1 (Q9Y663)
Natural substrates and products: 3'-phosphoadenylyl sulfate + [heparan sulfate]-glucosamine -> adenosine 3',5'-bisphosphate + [heparan sulfate]-glucosamine 3-sulfate
Source tissue: colon; heart; kidney; liver; lung; placenta; small intestine; spleen; stomach; testis
Names used: heparan sulfate glucosamine 3-O-sulfotransferase; Hs3st-3

Mao, X.; Gauche, C.; Coughtrie, M.W.; Bui, C.; Gulberti, S.; Merhi-Soussi, F.; Ramalanjaona, N.; Bertin-Jung, I.; Diot, A.; Dumas, D.; De Freitas Caires, N.; Thompson, A.M.; Bourdon, J.C.; Ouzzine, M.; Fournel-Gigleux, S. The heparan sulfate sulfotransferase 3-OST3A (HS3ST3A) is a novel tumor regulator and a prognostic marker in breast cancer (2016), Oncogene, 35, 5043-5055.
Organisms: Homo sapiens
Natural substrates and products: 3'-phosphoadenylyl sulfate + [heparan sulfate]-glucosamine -> adenosine 3',5'-bisphosphate + [heparan sulfate]-glucosamine 3-sulfate
Function: physiological function (3-OST3A exerts dual activities acting as tumor-suppressor in MCF-7 and MDA-MB-231 cells, or as an oncogenic factor in SKBR-3 cells)
Expression: down-regulated (3-OST3A is epigenetically repressed in breast cancer cell lines (except SKBR-3 cells))
Source tissue: breast cancer cell; BT-474 cell; MCF-10A cell; MCF-7 cell; MDA-MB-231 cell; MDA-MB-453 cell; MDA-MB-468 cell; SKBR-3 cell; T-47D cell
Application: medicine (the enzyme is a prognostic marker in breast cancer)
Names used: 3-OST3A; heparan sulfate sulfotransferase 3-OST3A; HS3ST3A

Amraoui, F.; Hassani Lahsinoui, H.; Boussata, S.; Keijser, R.; Veenboer, G.J.; Middeldorp, S.; van der Post, J.A.; Ris-Stalpers, C.; Afink, G.B.; van den Born, B.J. Placental expression of heparan sulfate 3-O-sulfotransferase-3A1 in normotensive and pre-eclamptic pregnancies (2015), Placenta, 36, 1218-1224.
Organisms: Homo sapiens
Protein: HS3ST3A1 (Q9Y663)
Natural substrates and products: 3'-phosphoadenylyl sulfate + [heparan sulfate]-glucosamine -> adenosine 3',5'-bisphosphate + [heparan sulfate]-glucosamine 3-sulfate
Function: physiological function (the enzyme plays a role in pre-eclampsia-associated placental dysfunction)
Expression: down-regulated (mRNA expression of isoform HS3ST3A1 is decreased by 27% in placental tissue obtained from preeclamptic compared to normotensive women)
Source tissue: placenta
Names used: 3-OST-3A1; heparan sulfate 3-O-sulfotransferase-3A1; HS3ST3A1

Delos, M.; Foulquier, F.; Hellec, C.; Vicogne, D.; Fifre, A.; Carpentier, M.; Papy-Garcia, D.; Allain, F.; Denys, A. Heparan sulfate 3-O-sulfotransferase 2 (HS3ST2) displays an unexpected subcellular localization in the plasma membrane (2018), Biochim. Biophys. Acta, 1862, 1644-1655 .
Organisms: Homo sapiens
Protein: HS3ST3B1 (Q9Y662)
Natural substrates and products: 3'-phosphoadenylyl sulfate + [heparan sulfate]-glucosamine -> adenosine 3',5'-bisphosphate + [heparan sulfate]-glucosamine 3-sulfate
Function: evolution (both isozymes, HS3ST3B and HS3ST2 (EC 2.8.2.29), are differently expressed in monocytes and macrophages depending on the inflammatory environment); metabolism (heparan sulfate (HS) 3-O-sulfation can be catalysed by seven 3-sulfotransferases (HS3STs) in humans, but nevertheless it is the rarest modification in heparan sulfate (HS). Isozymes HS3ST2 (EC 2.8.2.29) and HS3ST3B exhibit the same activity in vitro. But they are differently expressed in macrophages depending on cell environment, which suggests that they may be involved in distinct cellular processes)
Localisation: Golgi apparatus
Source tissue: fibroblast; HeLa cell; macrophage (primary macrophages. HS3ST3B is highly expressed in activated macrophages, highest after alternative stimulation (M2 polarization), while the enzyme is not detected in proinflammatory macrophages (M1)); monocyte (the enzyme is not detected in primary monocytes); subcellular distribution of isozymes HS3ST2 and HS3ST3B is analysed by using overexpression systems in HeLa cells; MRC5 SV-2 cell
Variants: generation of a truncated mutant enzyme depleted of its catalytic domain. The mutant shows the same localization in the Golgi as the wild-type full-length enzyme
Cloning: gene HS3ST3B, real-time RT-PCR expression analysis, recombinant expression in HeLa cells. Analysis of subcellular localization of the recombinant isozyme
Names used: heparan sulfate 3-O-sulfotransferase 3B; HS3ST3B

Denys, A.; Allain, F. The emerging roles of heparan sulfate 3-O-sulfotransferases in cancer (2019), Front. Oncol., 9, 507 .
Organisms: Homo sapiens
Protein: HS3ST3B1 (Q9Y662), HS3ST3A1 (Q9Y663)
Natural substrates and products: 3'-phosphoadenylyl sulfate + [heparan sulfate]-glucosamine -> adenosine 3',5'-bisphosphate + [heparan sulfate]-glucosamine 3-sulfate
Function: evolution (HS3STs represent the largest family of HS-modifying enzymes, and yet the reaction of 3-O-sulfation is the rarest maturation step, when compared to other sulfations. Seven HS3STs have been characterized in human, for which the expression is dependent on cell type and tissue environment); malfunction (expression of the genes encoding HS-modifying enzymes is frequently dysregulated in cancer and other diseases. The enzymes show either anti-oncogenic or tumor-promoting effects. Hypermethylation in proximal regions of the HS3ST3A1 gene in chondrosarcoma. Exposure to a demethylating agent restores its expression, confirming that aberrant methylation has affected its transcription. Re-expression of HS3ST3A reduces the proliferative and migratory properties of chondrosarcoma cells, suggesting that silencing of this enzyme may have contributed to tumor cell growth and invasiveness. The HS3ST3A1 gene is epigenetically repressed in breast cancer cell lines representative of the different molecular subgroups, except in the human epidermal growth factor receptor 2-positive (HER2+) cell lines. Re-expression of the enzyme in luminal A-type MCF-7 and triple negative MDA-MB-231 cell lines reduces cell proliferation in vitro. HS3ST3A is also anti-proliferative in MDA-MB-231 cells. Overexpression of HS3ST3A does not have any effects on the proliferation of MDA-MB-231 cells); malfunction (expression of the genes encoding HS-modifying enzymes is frequently dysregulated in cancer and other diseases. The enzymes show either anti-oncogenic or tumor-promoting effects. Re-expression of HS3ST3B in MDA-MB-231 cells leads to an increase in cell viability and invasion, MDA-MB-231 cells carrying HS3ST3B expression display a significant increase in proliferation and survival. High expression of HS3ST3B in U937 leukemia cells enhances cell proliferation and survival, while its silencing has opposite effects); metabolism (HS3ST-mediated 3-O-sulfation leads to at least two distinct forms of 3-O-sulfated motifs. HS3ST1 and HS3ST5 participate in the generation of anticoagulant-active HS/heparin sequences for antithrombin-III, while HS3ST2, HS3ST3A, HS3ST3B, HS3ST4, and HS3ST6 are described to provide the HS-binding motifs for the glycoprotein gD of herpes simplex virus-1 (HSV-1). HS3ST regulations in cancer cells, cell proliferation, and tumor progression, overview); to date, only a few ligands are known to selectively interact with 3-O-sulfated motifs, whereas hundreds of HS-binding proteins have been identified; physiological function (isozyme HS3ST3A may have a restricted substrate specificity, making it incapable of synthesizing 3-O-sulfated heparan sulfate (HS) with a tumor-promoting property in MDA-MB-231 cells); physiological function (isozymes HS3ST2, HS3ST3B, and HS3ST4 may exhibit a broader selectivity. In pancreatic cancer cells, high level expression of HS3ST3B is reported to induce epithelial-mesenchymal transition (EMT) and to enhance cell invasiveness in vitro. HS3ST3B is related to an increase in the production of vascular endothelial growth factor (VEGF) and activation of downstream signalling pathways. The tumor-promoting effects of HS3ST2, HS3ST3B, and HS3ST4 are related to sustained activation of Src, Akt, and NF-kappaB, and upregulation of the anti-apoptotic proteins survivin and XIAP. Importantly, all these signalling molecules have been well described to play a critical role in promoting tumor growth and resistance to apoptosis. The tumor-promoting effect of HS3ST3B in leukemia cells is dependent on an autocrine activation of VEGF-dependent signalling pathways. HS3ST3B is described as a regulator of TGF-beta-mediated EMT in NSCLC cells. The tumor-promoting properties of HS3ST3B can be dependent on the formation of signalling complexes containing Nrp1)
Expression: expression of the genes encoding HS-modifying enzymes is frequently dysregulated in cancer and other diseases
Source tissue: colon; heart; kidney; liver; liver (high expression level); lung; pancreas; placenta; placenta (high expression level); skeletal muscle; small intestine; spleen; spleen (high expression level); stomach; testis; U-937 cell
Names used: heparan sulfate 3-O-sulfotransferase; HS3ST3A; HS3ST3A1; HS3ST3B; HS3ST3B1